GSDMB (Homo sapiens): relations recorded in Comparative Toxicogenomics Database
This database curates links between chemicals and genes. Its gene-to-gene pairs are inferred by rule, often only because both genes are linked to the same chemical, so the cited papers may not show a direct effect.

GSDMB is affected by 17beta-estradiol [PMID 31614463]; 2,3,7,8-tetrachlorodibenzodioxine [PMID 21632981]; CGP 52608 [PMID 28238834]; CH-223191 [PMID 29704546]; FR900359 [PMID 37730182]; N(alpha)-methyl-L-tryptophan [PMID 31054353]; N-methyl-4-phenylpyridinium [PMID 24810058, 32870474]; Zinc deficiency [PMID 18356318]; all-trans-retinoic acid [PMID 33167477]; aristolochic acid A [PMID 33212167]; benzo[a]pyrene [PMID 27901495]; cadmium atom [PMID 35301059]; carbamazepine [PMID 25979313]; cisplatin [PMID 27594783]; cyclosporin A [PMID 20106945]; deguelin [PMID 33512557]; entinostat [PMID 32870474]; leflunomide [PMID 28988120]; methylarsonous acid [PMID 22108045]; paracetamol [PMID 21420995]; quercetin [PMID 21632981]; rotenone [PMID 29955902, 32870474]; silicon dioxide [PMID 34766707]; sodium arsenite [PMID 34032870]; thapsigargin [PMID 22378314].
GSDMB is affected by trichostatin A [PMID 28542535]; valproic acid [PMID 23179753].
GSDMB is in a complex with RORA.